Pathway: L-serine biosynthesis
Organism: Nitrosomonas europaea (strain ATCC 19718 / CIP 103999 / KCTC 2705 / NBRC 14298)

Class: Amino-acid biosynthesis

Sub-pathway: L-serine from 3-phospho-D-glycerate
Step 2 of 3: Phosphoserine aminotransferase, gene serC (NE0333), UniProt Q820S0, EC 2.6.1.52
  O-phospho-L-serine + 2-oxoglutarate = 3-phosphooxypyruvate + L-glutamate [RHEA:14329]
  4-(phosphooxy)-L-threonine + 2-oxoglutarate = (R)-3-hydroxy-2-oxo-4-phosphooxybutanoate + L-glutamate [RHEA:16573]
  Cofactors: pyridoxal 5'-phosphate
  Location: Cytoplasm
  Evidence for the pathway: by sequence model
